# Strictosidine aglycone <=> Dialdehyde
KEGG reaction R05844

[Equation]
Strictosidine aglycone <=> Dialdehyde

[Compounds]
- Strictosidine aglycone (C03309, C21H24N2O4)
- Dialdehyde (C11678, C21H24N2O4)

[Substrate-product pairs]
- Strictosidine aglycone / Dialdehyde (RC01602)

[Pathways]
- Indole alkaloid biosynthesis (map00901)
- Metabolic pathways (map01100)
- Biosynthesis of secondary metabolites (map01110)

[Modules]
- Geissoschizine biosynthesis, tryptophan => geissoschizine (M00981)

[Comment]
- spontaneous(following EC3.2.1.105 or R03820 reaction)

[References]
- Stoeckigt J et al. Steric course of hydrogen transfer during enzymatic formation of 3alpha-heteroyohimbine alkaloids Biochemistry 22:3448-3452 (1983) doi:10.1021/bi00283a022
